A compound

[Properties]
* Formula: C16H12N2O3
* Exact mass: 280.0848
* Mol weight: 280.28

Name of this compound: Methyl nigakinone
KEGG compound C16996

[Cross-references]
* CAS: 18110-87-7
* PubChem: 96023482
* ChEBI: 80849
* KNApSAcK: C00044454
* J-GLOBAL: J426.172K
